Organism: Tricholoma matsutake (Matsutake mushroom) (Tricholoma nauseosum)

Sub-pathway: trans-cinnamate from L-phenylalanine
Step 1 of 1: Phenylalanine ammonia-lyase, gene PAL, UniProt X2BTY5, EC 4.3.1.24
  L-phenylalanine = (E)-cinnamate + NH4(+) [RHEA:21384]
  Location: Cytoplasm
  Function: Catalyzes the non-oxidative deamination of L-phenylalanine to form trans-cinnamic acid and a free ammonium ion (By similarity). Facilitates the commitment step in phenylpropanoid pathways that produce secondary metabolites such as lignins, coumarins and flavonoids (By similarity).
  Evidence for the pathway: curator inference

Pathway: trans-cinnamate biosynthesis (phenylpropanoid metabolism) in Tricholoma matsutake (Matsutake mushroom) (Tricholoma nauseosum).
